Reaction: CPD-18076 (MNXM1371175) + H2O (WATER) = an oligosaccharide-(1->4)-N-acetyl-beta-D-glucosamine-(1->4)-N-acetyl-alpha-D-glucosamine 1-phosphate (MNXM730680) + C80 dolichol phosphate (MNXM731232)
Not balanced or not checked.

The same reaction in each source database:
- ModelSEED: H2O + CPD-18076 = 2 H+ + Oligosaccharide phosphate + DOLICHOLP

Names: oligosaccharide-diphosphodolichol diphosphatase
EC numbers: 3.6.1.44 (oligosaccharide-diphosphodolichol diphosphatase)
Source identifiers: ModelSEED rxn41670
MetaNetX MNXR184178
